Curated chemical-gene interactions, Comparative Toxicogenomics Database
Organism: Mus musculus

The compound results in increased expression of mRNA:
- Ptgs2 (PMID 17963957)

The compound results in increased secretion of protein:
- Tnf (PMID 15220653)

Interactions in context:
- Lipopolysaccharides promotes the reaction [the compound results in increased expression of PTGS2 mRNA] (PMID 17963957)
- the compound promotes the reaction [Lipopolysaccharides results in increased expression of PTGS2 mRNA] (PMID 17963957)

Compound: Sealapex (MeSH C055601)
